Caption: The accepted pathway for the synthesis of sLex structures on O-linked glycans starts with a common core1 precursor and follows three different directions []: the formation of core2-branched sLex is initiated by C2GnT-I (underlined) followed by β4GalT-IV, ST3GalT-IV and FucT-VII (underlined). The core 1 precursor can also be modified by β3GlcNAcT-3, forming an extended-core1 oligosaccharide, which is further galactosylated by β4GalT (probably the β4GalT-I) and fucosylated by FucT-VII resulting in the expression of core1-extended sLex structures. No sLex antigen is synthesized (chain termination) if the core1 precursor undergoes sialylation catalysed by ST3GalT-I and ST6GalNAcT-I.
Paper: N-glycans of core2 β(1,6)-N-acetylglucosaminyltransferase-I (C2GnT-I) but not those of α(1,3)-fucosyltransferase-VII (FucT-VII) are required for the synthesis of functional P-selectin glycoprotein ligand-1 (PSGL-1): effects on P-, L- and E-selectin binding. Maëlle Prorok-Hamon, et al. Biochem J. 2005 Nov 1;391(Pt 3):491-502. PMC1276950, Figure 1
Pathway figure: N-glycans of core2 B(1,6)-N-acetylglucosaminyltransferase-I (C2GnT-I) but not those of A(1,3)-fucosyltransferase-VII (FucT-VII) are required for the synthesis of functional P-selectin glycoprotein ligand-1 (PSGL-1): effects on P-, L- and E-selectin binding
